SLC6A12 (solute carrier family 6 (neurotransmitter transporter, betaine/GABA), member 12)
Signalling relations curated in SPIKE. Organism: Homo sapiens.

Upstream: NFAT5 activates (+) SLC6A12 by transcription regulation [Sheikh-Hamad 2004, PMID 15522988]